phosphatidylserine (Ecoli) (cpd15657) in ModelSEED biochemistry

formula C8H11NO10PR2, charge -1, mass 314.0

BiGG ps_EC, ps_HP, ps_SA

Formed in:
- L-Serine + CDP-diacylglycerol <=> CMP + H+ + phosphatidylserine (Ecoli) (rxn10111, EC 2.7.8.8)
Consumed in:
- H+ + phosphatidylserine (Ecoli) <=> CO2 + Phosphatidylethanolamine (Ecoli) (rxn10110, EC 4.1.1.65)